MNXR149790: glyceollin synthase

Reaction: (6aS,11aS)-4-dimethylallyl-3,6a,9-trihydroxypterocarpan (MNXM2162) + a reduced flavin (MNXM728238) + O2 (MNXM735438) = an oxidized flavin (MNXM729100) + glyceollin I (MNXM734168) + 2 H2O (WATER)
Not balanced or not checked.
Compounds:
- (6aS,11aS)-4-dimethylallyl-3,6a,9-trihydroxypterocarpan (MNXM2162; chebi:50036), C20H20O5, charge 0, SMILES CC(C)=CCC1=C2OC[C@@]3(O)C4=C(C=C(O)C=C4)O[C@H]3C2=CC=C1O
- a reduced flavin (MNXM728238; chebi:62787), C12H11N4O2*, charge 0, SMILES [*]N1C2=CC(C)=C(C)C=C2NC2=C1NC(=O)NC2=O
- O2 (MNXM735438; chebi:15379), O2, charge 0, SMILES O=O
- an oxidized flavin (MNXM729100; chebi:60531), C12H8N4O2*, charge -1, SMILES [*]N1C2=CC(C)=C(C)C=C2N=C2C(=O)[N-]C(=O)N=C21
- glyceollin I (MNXM734168; chebi:16470), C20H18O5, charge 0, SMILES CC1(C)C=CC2=C(C=CC3=C2OC[C@@]2(O)C4=C(C=C(O)C=C4)O[C@@H]32)O1
- H2O (WATER; mnx:WATER), H2O, charge 0, SMILES [H]O[H]
EC numbers: 1.14.14.135 (glyceollin synthase)

The same reaction in each source database:
- MetaCyc RXN-4511: (6alphaS,11alphaS)-3,6a,9-trihydroxy-4-prenylpterocarpan + a reduced [NADPH-hemoprotein reductase] + dioxygen => glyceollin I + an oxidized [NADPH-hemoprotein reductase] + 2 H2O
